serine carboxypeptidase 1
KEGG ortholog K09646
Symbol: SCPEP1
EC: 3.4.16.-

[Functional classification]
KEGG Orthology (KO) > Brite Hierarchies > Protein families: metabolism > Peptidases and inhibitors
Peptidases and inhibitors > Serine peptidases > Family S10

[Genes in model organisms]
Homo sapiens (human): SCPEP1
Mus musculus (house mouse): Scpep1
Drosophila melanogaster (fruit fly): CG31821, CG31823, 3L:complement(688523..>690081) CG32483, hiro
Caenorhabditis elegans (nematode): Y32F6A.5
Arabidopsis thaliana (thale cress): SCPL51
Rattus norvegicus (rat): Scpep1
Danio rerio (zebrafish): scpep1
Oryza sativa japonica (Japanese rice): 4333028, 4346323, 9272686

[References]
Kollmann K et al. Molecular characterization and gene disruption of mouse lysosomal putative serine carboxypeptidase 1. FEBS J 276:1356-69 (2009) doi:10.1111/j.1742-4658.2009.06877.x
Chen J et al. Cloning of a novel retinoid-inducible serine carboxypeptidase from vascular smooth muscle cells. J Biol Chem 276:34175-81 (2001) doi:10.1074/jbc.M104162200
